MNXR144739: glycerol techoic acid synthesis (D-ala, n=25)

Reaction: UDP-N-acetyl-alpha-D-mannosamine + 25 D-alanine + N-acetyl-D-glucosamine + 25 ATP + 25 CDP-glycerol = UDP + 25 CMP + Glycerol teichoic acid (n=25), unlinked, unsubstituted + 25 diphosphate + 25 AMP
Not balanced or not checked.
Compounds:
- UDP-N-acetyl-alpha-D-mannosamine (MNXM1101258; chebi:68623), C17H25N3O17P2, charge -2, SMILES CC(=O)N[C@@H]1[C@@H](OP(=O)([O-])OP(=O)([O-])OC[C@H]2O[C@@H](N3C=CC(=O)NC3=O)[C@H](O)[C@@H]2O)O[C@H](CO)[C@@H](O)[C@@H]1O
- D-alanine (MNXM1105731; chebi:57416), C3H7NO2, charge 0, SMILES C[C@@H]([NH3+])C(=O)[O-]
- N-acetyl-D-glucosamine (MNXM1105935; chebi:506227), C8H15NO6, charge 0, SMILES CC(=O)N[C@H]1C(O)O[C@H](CO)[C@@H](O)[C@@H]1O
- ATP (MNXM3; chebi:30616), C10H12N5O13P3, charge -4, SMILES NC1=NC=NC2=C1N=CN2[C@@H]1O[C@H](COP(=O)([O-])OP(=O)([O-])OP(=O)([O-])[O-])[C@@H](O)[C@H]1O
- CDP-glycerol (MNXM740148; chebi:58311), C12H19N3O13P2, charge -2, SMILES NC1=NC(=O)N([C@@H]2O[C@H](COP(=O)([O-])OP(=O)([O-])OC[C@H](O)CO)[C@@H](O)[C@H]2O)C=C1
- UDP (MNXM1102128; chebi:58223), C9H11N2O12P2, charge -3, SMILES O=C1C=CN([C@@H]2O[C@H](COP(=O)([O-])OP(=O)([O-])[O-])[C@@H](O)[C@H]2O)C(=O)N1
- CMP (MNXM1103302; chebi:60377), C9H12N3O8P, charge -2, SMILES NC1=NC(=O)N([C@@H]2O[C@H](COP(=O)([O-])[O-])[C@@H](O)[C@H]2O)C=C1
- Glycerol teichoic acid (n=25), unlinked, unsubstituted (MNXM11710; biggM:gtca1)
- diphosphate (MNXM11; chebi:33019), HO7P2, charge -3, SMILES [H]OP(=O)([O-])OP(=O)([O-])[O-]
- AMP (MNXM728294; chebi:456215), C10H12N5O7P, charge -2, SMILES NC1=NC=NC2=C1N=CN2[C@@H]1O[C@H](COP(=O)([O-])[O-])[C@@H](O)[C@H]1O

The same reaction in each source database:
- ModelSEED rxn10889 (glycerol techoic acid synthesis (D-ala, n=25); TECA2S): 25 ATP + 25 D-Alanine + N-Acetyl-D-glucosamine + 25 CDPglycerol + UDP-N-acetyl-D-mannosamine = 25 PPi + UDP + 25 AMP + 25 CMP + 26 H+ + glycerol teichoic acid (n=25), unlinked, unsubstituted
